Pathway: quercetin degradation
Organism: Oryza sativa subsp. japonica (Rice)

Class: Flavonoid metabolism

Member: Flavone 3'-O-methyltransferase 1, gene COMT (Os08g0157500), UniProt Q6ZD89, EC 2.1.1.42, 2.1.1.4, 2.1.1.68
  a 3'-hydroxyflavone + S-adenosyl-L-methionine = a 3'-methoxyflavone + S-adenosyl-L-homocysteine + H(+) [RHEA:55332] PMID:16412485
  N-acetylserotonin + S-adenosyl-L-methionine = melatonin + S-adenosyl-L-homocysteine + H(+) [RHEA:15573] PMID:26276868
  (E)-caffeate + S-adenosyl-L-methionine = (E)-ferulate + S-adenosyl-L-homocysteine + H(+) [RHEA:20225] PMID:21210840
  Regulation: Acetylserotonin O-methyltransferase activity is inhibited by quercetin and caffeate.
  Location: Cytoplasm
